dhurrin biosynthesis

Organisms with evidence: Sorghum bicolor
Source: PlantCyc 17.0

Identifier: PWY-861
Pathway class: Cyanogenic Glucoside Biosynthesis
Expected taxonomic range: Magnoliopsida

Summary:
Dhurrin is a cyanogenic glucoside produced by seedlings of Sorghum bicolor. It functions as a plant defense compound. [PMID 11312134, 10585420]

Steps:
1. L-tyrosine + dioxygen + a reduced [NADPH-hemoprotein reductase] => N-hydroxy-L-tyrosine + H2O + an oxidized [NADPH-hemoprotein reductase] + H+ (EC 1.14.13.41; TYROSINE-N-MONOOXYGENASE-RXN)
   enzyme: L-tyrosine NADPH:oxygen oxidoreductase (N-hydroxylating) [Triglochin maritima], encoded by CYP79E1; evidence: PMID 7458352, 10415119, 10759528. Note: The microsomal fractions from flowers, fruits and seedlings of Triglochin maritima were found to contain two cytochrome P450 activities (CYP79E1, CYP79E2) being able to carry out the multiple step catalysis of L-tyrosine to yield (Z)-[(4-hydroxyphenyl)acetaldehyde oxime]. CYP79E1 is classified as a tyrosine N-monooxygenase that catalyzes two sequential N-hydroxylation steps from L-tyrosine to N,N-dihydroxy-L-tyrosine via N-hydroxy-L-tyrosine the former being subsequently decarboxylated to form (Z)-[(4-hydroxyphenyl)acetaldehyde oxime]. The overall catalysis of L-tyrosine to (Z)-[(4-hydroxyphenyl)acetaldehyde oxime] obtained with partially purified microsomes was carried out with an Km for tyrosine of 140 uM and an Vmax of 18 nmol hr^-1 x mg^-1 protein. The cDNA encoding CYP79E1 had been identified utilizing a cDNA library from fruits and flowers of Triglochin maritima, recombinantly expressed in E. coli and its molecular function characterized. It could be shown that the recombinant CYP79E1 catalyzes the steps to (Z)-[(4-hydroxyphenyl)acetaldehyde oxime], hence is unambiguously involved in the biosynthesis of the two main cyanogenic glucosides residing in Triglochin, i.e. triglochinin and taxiphyllin. When reconstituted with counterpart enzymes from Sorghum bicolor the efficient formation of (R)-4-hydroxymandelonitrile by CYP79E1 could be demonstrated. Dhurrin represents the main cyanogenic glucoside found in Sorghum and is the configurational stereoisomer of the Triglochin cyanogenic glucoside taxiphyllin.
   enzyme: L-tyrosine NADPH:oxygen oxidoreductase (N-hydroxylating) [Triglochin maritima], encoded by CYP79E2; inhibited by tetcyclacis; evidence: PMID 7458352, 10415119, 10759528. Note: The microsomal fractions from flowers, fruits and seedlings of Triglochin maritima were found to contain two cytochrome P450 activities (CYP79E1, CYP79E2) being able to carry out the multiple step catalysis of L-tyrosine to yield (Z)-[(4-hydroxyphenyl)acetaldehyde oxime]. CYP79E2 is classified as a tyrosine N-monooxygenase that catalyzes two sequential N-hydroxylation steps from L-tyrosine to N,N-dihydroxy-L-tyrosine via N-hydroxy-L-tyrosine the former being subsequently decarboxylated to form (Z)-[(4-hydroxyphenyl)acetaldehyde oxime]. The overall catalysis of L-tyrosine to (Z)-[(4-hydroxyphenyl)acetaldehyde oxime] obtained with partially purified microsomes was carried out with an Km for tyrosine of 140 uM and an Vmax of 18 nmol hr^-1 x mg^-1 protein. The cDNA encoding CYP79E2 had been identified utilizing a cDNA library from fruits and flowers of Triglochin maritima, recombinantly expressed in E. coli and its molecular function characterized. It could be shown that the recombinant CYP79E1 catalyzes the steps to (Z)-[(4-hydroxyphenyl)acetaldehyde oxime], hence is unambiguously involved in the biosynthesis of the two main cyanogenic glucosides residing in Triglochin, i.e. triglochinin and taxiphyllin.
2. N-hydroxy-L-tyrosine + dioxygen + a reduced [NADPH-hemoprotein reductase] => N,N-dihydroxy-L-tyrosine + an oxidized [NADPH-hemoprotein reductase] + H2O (EC 1.14.13.41; RXN-7748)
   enzyme: N-hydroxy-L-tyrosine NADPH: oxygen oxidoreductase (N-hydroxylating) [Triglochin maritima], encoded by CYP79E1; inhibited by tetcyclacis; evidence: PMID 7458352, 10415119, 10759528. Note: The microsomal fractions from flowers, fruits and seedlings of Triglochin maritima were found to contain two cytochrome P450 activities (CYP79E1, CYP79E2) being able to carry out the multiple step catalysis of L-tyrosine to yield (Z)-[(4-hydroxyphenyl)acetaldehyde oxime]. CYP79E1 is classified as a tyrosine N-monooxygenase that catalyzes two sequential N-hydroxylation steps from L-tyrosine to N,N-dihydroxy-L-tyrosine via N-hydroxy-L-tyrosine the former being subsequently decarboxylated to form (Z)-[(4-hydroxyphenyl)acetaldehyde oxime]. The overall catalysis of L-tyrosine to (Z)-[(4-hydroxyphenyl)acetaldehyde oxime] obtained with partially purified microsomes was carried out with an Km for tyrosine of 140 uM and an Vmax of 18 nmol hr^-1 x mg^-1 protein. The cDNA encoding CYP79E1 had been identified utilizing a cDNA library from fruits and flowers of Triglochin maritima, recombinantly expressed in E. coli and its molecular function characterized. It could be shown that the recombinant CYP79E1 catalyzes the steps to (Z)-[(4-hydroxyphenyl)acetaldehyde oxime], hence is unambiguously involved in the biosynthesis of the two main cyanogenic glucosides residing in Triglochin, i.e. triglochinin and taxiphyllin. When reconstituted with counterpart enzymes from Sorghum bicolor the efficient formation of (R)-4-hydroxymandelonitrile by CYP79E1 could be demonstrated. Dhurrin represents the main cyanogenic glucoside found in Sorghum and is the configurational stereoisomer of the Triglochin cyanogenic glucoside taxiphyllin.
   enzyme: N-hydroxy-L-tyrosine NADPH: oxygen oxidoreductase (N-hydroxylating) [Triglochin maritima], encoded by CYP79E2; inhibited by tetcyclacis; evidence: PMID 7458352, 10415119, 10759528. Note: The microsomal fractions from flowers, fruits and seedlings of Triglochin maritima were found to contain two cytochrome P450 activities (CYP79E1, CYP79E2) being able to carry out the multiple step catalysis of L-tyrosine to yield (Z)-[(4-hydroxyphenyl)acetaldehyde oxime]. CYP79E2 is classified as a tyrosine N-monooxygenase that catalyzes two sequential N-hydroxylation steps from L-tyrosine to N,N-dihydroxy-L-tyrosine via N-hydroxy-L-tyrosine the former being subsequently decarboxylated to form (Z)-[(4-hydroxyphenyl)acetaldehyde oxime]. The overall catalysis of L-tyrosine to (Z)-[(4-hydroxyphenyl)acetaldehyde oxime] obtained with partially purified microsomes was carried out with an Km for tyrosine of 140 uM and an Vmax of 18 nmol hr^-1 x mg^-1 protein. The cDNA encoding CYP79E2 had been identified utilizing a cDNA library from fruits and flowers of Triglochin maritima, recombinantly expressed in E. coli and its molecular function characterized. It could be shown that the recombinant CYP79E1 catalyzes the steps to (Z)-[(4-hydroxyphenyl)acetaldehyde oxime], hence is unambiguously involved in the biosynthesis of the two main cyanogenic glucosides residing in Triglochin, i.e. triglochinin and taxiphyllin.
3. H+ + N,N-dihydroxy-L-tyrosine => (E)-(4-hydroxyphenyl)acetaldehyde oxime + CO2 + H2O (EC 1.14.13.41; RXN-7749)
   enzyme: N.N-dihydroxy-L-tyrosine decarboxylase [Triglochin maritima], encoded by CYP79E1; evidence: PMID 7458352, 10415119, 10759528. Note: The microsomal fractions from flowers, fruits and seedlings of Triglochin maritima were found to contain two cytochrome P450 activities (CYP79E1, CYP79E2) being able to carry out the multiple step catalysis of L-tyrosine to yield (Z)-[(4-hydroxyphenyl)acetaldehyde oxime]. CYP79E1 is classified as a tyrosine N-monooxygenase that catalyzes two sequential N-hydroxylation steps from L-tyrosine to N,N-dihydroxy-L-tyrosine via N-hydroxy-L-tyrosine the former being subsequently decarboxylated to form (Z)-[(4-hydroxyphenyl)acetaldehyde oxime]. The overall catalysis of L-tyrosine to (Z)-[(4-hydroxyphenyl)acetaldehyde oxime] obtained with partially purified microsomes was carried out with an Km for tyrosine of 140 uM and an Vmax of 18 nmol hr^-1 x mg^-1 protein. The cDNA encoding CYP79E1 had been identified utilizing a cDNA library from fruits and flowers of Triglochin maritima, recombinantly expressed in E. coli and its molecular function characterized. It could be shown that the recombinant CYP79E1 catalyzes the steps to (Z)-[(4-hydroxyphenyl)acetaldehyde oxime], hence is unambiguously involved in the biosynthesis of the two main cyanogenic glucosides residing in Triglochin, i.e. triglochinin and taxiphyllin. When reconstituted with counterpart enzymes from Sorghum bicolor the efficient formation of (R)-4-hydroxymandelonitrile by CYP79E1 could be demonstrated. Dhurrin represents the main cyanogenic glucoside found in Sorghum and is the configurational stereoisomer of the Triglochin cyanogenic glucoside taxiphyllin.
   enzyme: N.N-dihydroxy-L-tyrosine decarboxylase [Triglochin maritima], encoded by CYP79E2; inhibited by tetcyclacis; evidence: PMID 7458352, 10415119, 10759528. Note: The microsomal fractions from flowers, fruits and seedlings of Triglochin maritima were found to contain two cytochrome P450 activities (CYP79E1, CYP79E2) being able to carry out the multiple step catalysis of L-tyrosine to yield (Z)-[(4-hydroxyphenyl)acetaldehyde oxime]. CYP79E2 is classified as a tyrosine N-monooxygenase that catalyzes two sequential N-hydroxylation steps from L-tyrosine to N,N-dihydroxy-L-tyrosine via N-hydroxy-L-tyrosine the former being subsequently decarboxylated to form (Z)-[(4-hydroxyphenyl)acetaldehyde oxime]. The overall catalysis of L-tyrosine to (Z)-[(4-hydroxyphenyl)acetaldehyde oxime] obtained with partially purified microsomes was carried out with an Km for tyrosine of 140 uM and an Vmax of 18 nmol hr^-1 x mg^-1 protein. The cDNA encoding CYP79E2 had been identified utilizing a cDNA library from fruits and flowers of Triglochin maritima, recombinantly expressed in E. coli and its molecular function characterized. It could be shown that the recombinant CYP79E1 catalyzes the steps to (Z)-[(4-hydroxyphenyl)acetaldehyde oxime], hence is unambiguously involved in the biosynthesis of the two main cyanogenic glucosides residing in Triglochin, i.e. triglochinin and taxiphyllin.
4. (E)-(4-hydroxyphenyl)acetaldehyde oxime => (Z)-[(4-hydroxyphenyl)acetaldehyde oxime] (RXN-18144)
   no enzyme is linked to this step in the database
5. (Z)-[(4-hydroxyphenyl)acetaldehyde oxime] => (4-hydroxyphenyl)acetonitrile + H2O (RXN-12240)
   enzyme: (Z)-4-hydroxyphenylacetaldehyde oxime dehydratase [Sorghum bicolor], encoded by cyp71E1; located in membrane; evidence: PMID 9484480, 9414567, 10049494. Note: 4-hydroxyphenylacetaldehyde oxime monooxygenase is a bifunctional enzyme that catalyzes a dehydration and a C-hydroxylation in dhurrin biosynthesis. The enzyme was isolated from microsomes prepared from etiolated seedlings of sorghum and purified. When reconstituted in the presence of a soluble uridine diphosphate glucose glucosyltransferase, the oxime was converted to dhurrin. The enzyme is not very stringent as far as substrate requirements. It metabolizes aromatic oximes much more efficiently than aliphatic oximes, and prefers NADPH over NADH.
6. (4-hydroxyphenyl)acetonitrile + dioxygen + a reduced [NADPH-hemoprotein reductase] => (S)-4-hydroxymandelonitrile + H2O + an oxidized [NADPH-hemoprotein reductase] (EC 1.14.13.42; 1.14.13.42-RXN)
   enzyme: 4-hydroxyphenylacetonitrile monooxygenase [Sorghum bicolor], encoded by cyp71E1; located in membrane; evidence: PMID 9484480, 9414567, 10049494. Note: 4-hydroxyphenylacetaldehyde oxime monooxygenase is a bifunctional enzyme that catalyzes a dehydration and a C-hydroxylation in dhurrin biosynthesis. The enzyme was isolated from microsomes prepared from etiolated seedlings of sorghum and purified. When reconstituted in the presence of a soluble uridine diphosphate glucose glucosyltransferase, the oxime was converted to dhurrin. The enzyme is not very stringent as far as substrate requirements. It metabolizes aromatic oximes much more efficiently than aliphatic oximes, and prefers NADPH over NADH.
7. UDP-α-D-glucose + (S)-4-hydroxymandelonitrile => H+ + UDP + dhurrin (EC 2.4.1.85; RXN-743)
   enzyme: UDP-glucose:p-hydroxymandelonitrile-O-glucosyltransferase [Sorghum bicolor], encoded by UGT85B1; evidence: PMID 10585420, 16169969. Note: UDP-glucose:p-hydroxymandelonitrile-O-glucosyltransferase catalyzes the final reaction in dhurrin biosynthesis. The enzyme is stereospecific for the (S) enantiomer of p-hydroxymandelonitrile [PMID 4416442, 10585420]. The enzyme has been purified from etiolated seedlings of Sorghum bicolor, and amino acid sequencing of the purified enzyme enabled the cloning of a full-length cDNA. The UGT85B1 gene was cloned and expressed in a recombinant host, and the recombinant protein was characterized. A structural model of the protein has been proposed.

Genes (4): CYP79E1, CYP79E2, cyp71E1, UGT85B1
